A lipid-related gene of Saccharomyces cerevisiae S288c (LIPID MAPS Proteome Database).

Function: GTPase-activating protein (GAP) for CDC42 and less efficiently for RHO1. Negative regulator of the pheromone-response pathway through the STE20 protein kinase
Function: GTPase-activating protein (GAP) for CDC42 and less efficiently for RHO1. Negative regulator of the pheromone-response pathway through the STE20 protein kinase. {ECO:0000269 PubMed:8227021, ECO:0000269 PubMed:8300560}.
Similarity: Contains 1 PH domain. {ECO:0000255 PROSITE- ProRule:PRU00145}.
Similarity: Contains 1 Rho-GAP domain. {ECO:0000255 PROSITE- ProRule:PRU00172}.
Subcellular Location: Cytoplasm.
Reactome pathways: G alpha (12/13) signalling events; GPCR downstream signaling; Rho GTPase cycle; Signal Transduction; Signaling by GPCR; Signaling by Rho GTPases
GO function: Rho GTPase activator activity (IDA); phosphatidylinositol-3-phosphate binding (IDA)
GO process: establishment of cell polarity (IMP); negative regulation of Rho protein signal transduction (IMP); positive regulation of Rho GTPase activity (IDA); septin ring organization (IGI); signal transduction (IEA)
GO component: cell cortex (IDA); cellular bud tip (IDA); cytoplasm (IDA); incipient cellular bud site (IDA); mating projection tip (IDA)
Domains: Phox homologous domain; Pleckstrin homology domain; Pleckstrin homology-like domain; Rho GTPase activation protein; Rho GTPase-activating protein domain

Together, these records describe BEM3, Bem3p (Saccharomyces cerevisiae S288c).